resorcinol degradation

Source: MetaCyc pathway diagram

Identifier: P343-PWY

Processes:
1. H+ + NADPH + resorcinol + O2 => H2O + NADP+ + hydroxyquinol
   catalysed by: cg1309
2. O2 + hydroxyquinol => 2-maleylacetate + 2 H+
   catalysed by: PnpC; TftH; NpcC; cg3385; 1,2,4-trihydroxybenzene 1,2-dioxygenase (inhibited by 2,2'-dipyridyl, Mg2+, EDTA, o-phenanthroline, Ag+, Hg2+, azide); cg1311; TsdC; GraB
3. 2-maleylacetate + NAD(P)H + H+ => NAD(P)+ + 3-oxoadipate
   catalysed by: LinF; TcbF; ClcE; PnpE; maleylacetate reductase 1; PcpE; maleylacetate reductase; TftE; TcpD; MacA
